Myristic Acid
organism not stated, Comparative Toxicogenomics Database, MeSH D019814

Interactions in context:
- Myristic Acid inhibits the reaction [8-anilino-1-naphthalenesulfonic acid binds to TTR protein] (PMID 22859314)
